Candidate Homo sapiens genes, from OCR of the figure and alias matching: PDCD1, CD3D, CD247, POLI, CD3E, CD3G

Caption: (A) Nivolumab is a PD-1 receptor blocking antibody, which disrupts the inhibitory PD-1 signaling pathway and restores T cell mediated antitumor immunosurveillance. (B) Brentuximab vedotin is an anti-CD30 antibody conjugated to monomethyl auristatin E (MMAE). On binding to CD30, the antibody–drug conjugate is internalized, the linker protein attaching the drug is cleaved by cell proteases, and MMAE is released, leading to microtubule disruption and apoptosis.
Paper: Dual Immunotherapy Adds Value in Relapsed/Refractory Hodgkin Lymphoma. Simon Hallam. Hemasphere. 2018 Aug;2(4):e137. PMC6745997, F1
Pathway figure: Nivolumab is a PD-1 receptor blocking antibody, which disrupts the inhibitory PD-1 signaling pathway and restores T cell mediated antitumor immunosurveillance
